An enzyme

Reaction
* S-adenosyl-L-methionine + 16-hydroxytabersonine = S-adenosyl-L-homocysteine + 16-methoxytabersonine

Reactions in KEGG
* S-Adenosyl-L-methionine + 11-O-Demethyl-17-O-deacetylvindoline <=> S-Adenosyl-L-homocysteine + Deacetylvindoline (R03229)
* 16-Hydroxytabersonine + S-Adenosyl-L-methionine <=> 16-Methoxytabersonine + S-Adenosyl-L-homocysteine + H+ (R05885)

Substrates
* S-adenosyl-L-methionine; 16-hydroxytabersonine

Products
* S-adenosyl-L-homocysteine; 16-methoxytabersonine

Pathways
* Indole alkaloid biosynthesis (map00901)
* Metabolic pathways (map01100)
* Biosynthesis of secondary metabolites (map01110)

Name of this enzyme: tabersonine 16-O-methyltransferase
EC 2.1.1.94
Class: Transferases > Transferring one-carbon groups > Methyltransferases
Systematic name: S-adenosyl-L-methionine:16-hydroxytabersonine 16-O-methyltransferase
Also called: 11-demethyl-17-deacetylvindoline 11-methyltransferase; 11-O-demethyl-17-O-deacetylvindoline O-methyltransferase; S-adenosyl-L-methionine:11-O-demethyl-17-O-deacetylvindoline 11-O-methyltransferase

Comment
* Involved in the biosynthesis of vindoline from tabersonine in the Madagascar periwinkle, Catharanthus roseus.

Orthologs
* tabersonine 16-O-methyltransferase (K21895)

History
* EC 2.1.1.94 created 1989, modified 2005

References
* De Luca V et al. Biosynthesis of indole alkaloids - developmental regulation of the biosynthetic-pathway from tabersonine to vindoline in Catharanthus roseus. J Plant Physiol 125:147-156 (1986)
* Fahn W et al. Late enzymes of vindoline biosynthesis : S-Adenosyl-L-methionine: 11-O-demethyl-17-O-deacetylvindoline 11-O-methyltransferase and unspecific acetylesterase. Plant Cell Rep 4:337-40 (1985) PMID:24254077
